Enzyme: Egfr
Organism: Mus musculus
Source: iPTMnet
Note: the organism is that of the substrates

Substrates (phosphorylation sites) (1):
- Egfr (epidermal growth factor receptor): Y1018 (SIGNOR); Y1092 (SIGNOR); Y1110 (SIGNOR); Y1172 (SIGNOR); Y1197 (SIGNOR); Y871 (SIGNOR); PMID 16122376
